Pathway figure: Multiple mechanisms involved in the protective roles of NLRP6 in intestinal epithelial cells
Paper: The protective roles of NLRP6 in intestinal epithelial cells. Jiuheng Yin, et al. Cell Prolif. 2019 Mar;52(2):e12555. PMC6496424, F1
Candidate Homo sapiens genes, from OCR of the figure and alias matching: MYD88, MUC2, NLRP6, CCR5, IL6, IL18, CCL5, IL22

Caption: Multiple mechanisms involved in the protective roles of NLRP6 in intestinal epithelial cells. Microbiota‐modulated metabolites activate the NLRP6 inflammasome signalling. Activation of NLRP6 promotes the expression of IL‐18, which stimulate the secretion of AMP to clear the bacteria and inhibit expression of IL‐22BP to enhance the function of IL‐22. NLRP6 takes part in the secretion of mucus meditated by Toll receptor and also directly involved in the secretion of mucus by inhibiting the notch and wnt signalling in goblet cell. NLRP6 indirectly promote epithelial cell proliferation through local activation of the IL‐6 pathway
